Cocaine
Organism: Homo sapiens

Receptors in cell-cell communication lists:
CHRM1 (Muscarinic acetylcholine receptor M1): listed by MetaLinksDB; metabolite binding; score 814; metabolite inhibition
CHRM2 (Muscarinic acetylcholine receptor M2): listed by MetaLinksDB; metabolite binding; score 800; metabolite inhibition
GRIA1 (Glutamate receptor 1): listed by MetaLinksDB; metabolite inhibition; score 943
GRIN1 (Glutamate receptor ionotropic, NMDA 1): listed by MetaLinksDB; metabolite inhibition; score 981; metabolite activation
GRM5 (Metabotropic glutamate receptor 5): listed by MetaLinksDB; metabolite inhibition; score 971
HTR1B (5-hydroxytryptamine receptor 1B): listed by MetaLinksDB; metabolite activation; score 912
HTR7 (5-hydroxytryptamine receptor 7): listed by MetaLinksDB; metabolite inhibition; score 900
KCNH2 (Voltage-gated inwardly rectifying potassium channel KCNH2): listed by MetaLinksDB; metabolite inhibition; score 929
OPRK1 (Kappa-type opioid receptor): listed by MetaLinksDB; metabolite inhibition; score 996; metabolite activation
OPRM1 (Mu-type opioid receptor): listed by MetaLinksDB; metabolite activation; score 991
SCN10A (Sodium channel protein type 10 subunit alpha): listed by MetaLinksDB; metabolite inhibition; score 800
SCN11A (Sodium channel protein type 11 subunit alpha): listed by MetaLinksDB; metabolite inhibition; score 800
SCN5A (Sodium channel protein type 5 subunit alpha): listed by MetaLinksDB; metabolite inhibition; score 800
SLC6A2 (Sodium-dependent noradrenaline transporter): listed by MetaLinksDB; metabolite inhibition; score 999; metabolite activation
SLC6A3 (Sodium-dependent dopamine transporter): listed by MetaLinksDB; metabolite inhibition; score 999; metabolite activation
SLC6A4 (Sodium-dependent serotonin transporter): listed by MetaLinksDB; metabolite inhibition; score 996